Organism: Escherichia coli K-12 MG1655
Source: EcoCyc 27.1

Reaction steps:
1. L-tryptophan => indole + 2-aminoprop-2-enoate
   part of the overall reaction L-tryptophan + H2O => ammonium + indole + pyruvate
   enzyme: tryptophanase, encoded by tnaA (b3708); cofactors: pyridoxal 5'-phosphate; activated by ammonium, K+, Rb+; inhibited by Na+, Li+; Km indole 19 µM, L-tryptophan 120 µM; kcat L-tryptophan 6.8 /s; evidence: experimental, PMID 6268608, 14017164, 14255696, 4573978, 4594500, 4607014, 1091651, 2659590, 22852771. Note: The enzyme binds one molecule of PLP per subunit; the Km for PLP is 0.42 µM [PMID 1091651]. K+ is required for activity and tight PLP binding [PMID 1091651, 2502187].   The catalytic properties of the tryptophanase from E. coli B have been studied earlier; e.g. [PMID 5338506, 4556453, 334760] and many subsequent publications, mainly from the Snell and Tokushige laboratories. It was later shown that the amino acid sequence of the K-12 and B enzymes is identical [PMID 2502187]. At high concentrations of pyruvate and ammonia, the reaction is reversible in vitro [PMID 4556453]; however, the physiological relevance of the reverse reaction is unclear.
2. 2-aminoprop-2-enoate => 2-iminopropanoate (spontaneous)
   part of the overall reaction L-cystathionine + H2O => ammonium + pyruvate + L-homocysteine
   enzyme: cystathionine β-lyase, encoded by malY (b1622); cofactors: pyridoxal 5'-phosphate; Km L-cystine 1700 µM; evidence: experimental, PMID 7665481
   enzyme: cystathionine β-lyase, encoded by metC (b3008); cofactors: pyridoxal 5'-phosphate; inhibited by aminoethoxyvinylglycine (competitive), L-cysteine (competitive), trifluoroalanine (irreversible), trifluoroalanine; Km L-cystathionine 390 µM, O-acetyl-L-serine 2180 µM, L-cystathionine 230 µM, L-cystathionine 116 µM, L-cystathionine 40 µM, L-cystathionine 180 µM; kcat L-cystathionine 90 /s, O-acetyl-L-serine 0.28 /s, L-cystathionine 35 /s, L-cystathionine 54.5 /s, L-cystathionine 34.1 /s; evidence: experimental, PMID 3513164, 14171258, 5332398, 7049234, 3307782, 9376370, 19370061, 20014435, 21958132, 23969077, 27474741
3. 2-iminopropanoate + H2O => pyruvate + ammonium (EC 3.5.99.10; spontaneous)
   enzyme: 2-iminobutanoate/2-iminopropanoate deaminase, encoded by ridA (b4243); evidence: computational, PMID 22094463

Genes (4): tnaA, malY, metC, ridA

The pathway described above is: L-tryptophan degradation II (via pyruvate)

Identifier: TRYPDEG-PWY
Synonyms: L-tryptophan degradation II (via pyruvic acid )
Pathway class: Tryptophan Degradation
Linked pathways: L-tryptophan -> tryptophan:H+ symporter -> tryptophan:H+ symporter TnaB -> L-tryptophan:H+ symporter
Evidence: experimental
References: PMID 13938299

Summary:
E. coli can utilize L-tryptophan as the sole source of carbon [PMID 13938299]. Due to catabolite repression of tryptophanase expression, use of L-tryptophan as the sole nitrogen source is dependent on the use of a carbon source other than glucose. 

Tryptophanase is one of most well-studied pyridoxal-5-phosphate (PLP)-requiring multifunctional enzymes [PMID 12686128]. A commercial use of tryptophanase is found in the manufacturing of the indigo dye. A bacterial system has been introduced in which E. coli has been engineered to express tryptophanase and naphtalene (di)oxygenase, breaking down tryptophan to indole, and converting indole to indoxyl, which subsequently oxidizes spontaneously to generate indigo [PMID 6353574, 7763440].

Review: Reitzer, L., Catabolism of Amnio Acids and Related Compounds, EcoSal online Module 3.4.7
